Pathway: L-proline biosynthesis
Organism: Methylibium petroleiphilum (strain ATCC BAA-1232 / LMG 22953 / PM1)

Class: Amino-acid biosynthesis

Sub-pathway: L-glutamate 5-semialdehyde from L-glutamate
Step 1 of 2: Glutamate 5-kinase, gene proB (Mpe_A0514), UniProt A2SD37, EC 2.7.2.11
  L-glutamate + ATP = L-glutamyl 5-phosphate + ADP [RHEA:14877]
  Location: Cytoplasm
  Function: Catalyzes the transfer of a phosphate group to glutamate to form L-glutamate 5-phosphate.
  Evidence for the pathway: by sequence model
Step 2 of 2: Gamma-glutamyl phosphate reductase, gene proA (Mpe_A0269), UniProt A2SCE2, EC 1.2.1.41
  L-glutamate 5-semialdehyde + phosphate + NADP(+) = L-glutamyl 5-phosphate + NADPH + H(+) [RHEA:19541]
  Location: Cytoplasm
  Function: Catalyzes the NADPH-dependent reduction of L-glutamate 5-phosphate into L-glutamate 5-semialdehyde and phosphate. The product spontaneously undergoes cyclization to form 1-pyrroline-5-carboxylate.
  Evidence for the pathway: by sequence model
